Organism: Homo sapiens

Steps, following the curated links (steps without a link are placed after those that make their inputs):

(1) NICD1 displaces co-repressor complex from RBPJ (CSL)
In the absence of NICD1, RBPJ (CSL) is bound to a co-repressor complex that includes NCOR proteins, NCOR1 and/or NCOR2 (also known as SMRT) and HDAC histone deacetylases. Both NCOR and HDAC proteins interact with RBPJ (CSL) through a repression domain in RBPJ. When bound to the co-repressor complex, RBPJ (CSL) represses transcription of NOTCH target genes (Kao et al. 1998). The co-repressor complex also contains SNW1 (SKIP), which interacts with RBPJ (CSL) in a repression-domain independent way (Zhou et al. 2000), TBL1X (TBL1) and TBL1XR1 (TBLR1) (Perissi et al. 2004). NICD1 binds to RBPJ (CSL) and SNW1 (SKIP) and displaces NCOR and HDAC proteins (Kao et al. 1998). TBL1X and TBL1XR1 facilitate displacement of NCOR and HDAC and positively regulated NOTCH-mediated transcription probably by recruiting the ubiquitin/19S proteasome complex that degrades transcriptional repressors (Perissi et al. 2004, Perissi et al. 2008). SNW1 facilitates NICD1 interaction with RBPJ and NOTCH-mediated transcription (Zhou et al. 2000). It is possible that the co-repressor complex contains additional proteins not described here. Loss-of-function mutations in RBPJ typically result in phenotypes associated with reduced NOTCH function, suggesting that RBPJ activation complex (i.e. NOTCH coactivator complex) is more important than RBPJ repressor complex in control of normal development and homeostasis (Oka et al. 1995).
Reaction: CSL NCOR corepressor complex + NOTCH1(1754-2555) => NICD1:RBPJ:SNW1 + NCOR:HDAC:TBL1
Location: nucleoplasm
Where:
  CSL NCOR corepressor complex = complex of SNW1, TBL1, RBPJ, HDAC, NCOR1, NCOR2
  TBL1 = any of TBL1X, TBL1XR1
  HDAC = any of HDAC1, HDAC10, HDAC3, HDAC5, HDAC7, HDAC9, HDAC11, HDAC2, HDAC4, HDAC6, HDAC8
  NCOR1, NCOR2 = any of NCOR1, NCOR2
  NICD1:RBPJ:SNW1 = complex of SNW1, RBPJ, NOTCH1(1754-2555)
  NCOR:HDAC:TBL1 = complex of TBL1, HDAC, NCOR1, NCOR2
PMID: 18374649, 7588063, 14980219, 10713164, 9694793
Follows, from another pathway: NICD1 traffics to nucleus
Next: step 2

(2) NICD1 in complex with RBPJ (CSL) recruits MAML
The minimal functional NOTCH coactivator complex that activates transcription from NOTCH regulatory elements is a heterotrimer composed of MAML (mastermind-like), NICD (NOTCH intracellular domain) and RBPJ (CSL) (Fryer et al. 2002). Structural studies indicate that NOTCH:RBPJ complexes can be pre-assembled on promoters of NOTCH-target genes and that MAML binds to a composite groove created by RBPJ and the NOTCH ankyrin domain (Nam et al. 2006). MAML is able to interact directly with a histone acetyltransferases EP300 (p300) and CREBBP. The presence of EP300 strongly activates NOTCH1 coactivator complex-mediated transcription and this positive effect is blocked by Lys-CoA, a selective inhibitor of EP300 histone acetyltransferase activity (Fryer et al. 2002). NICD1:RBPJ:MAML-mediated transcription increases threefold in the presence of both EP300 and PCAF, in comparison with the presence of EP300 alone (Wallberg et al. 2002).
Reaction: NICD1:RBPJ:SNW1 + MAML + CREBBP + EP300 + PCAF => NOTCH1 Coactivator Complex
Location: nucleoplasm
Where:
  MAML = any of MAML1, MAML2, MAML3, MAMLD1
  PCAF = any of KAT2B, KAT2A
  NOTCH1 Coactivator Complex = complex of NICD1:RBPJ:SNW1, MAML, CREBBP, EP300, PCAF
PMID: 16530044, 12391150, 12050117
Next: step 14, step 7, step 10, step 12, step 3
Leads on, in another pathway, to: NOTCH1 coactivator complex binds NOTCH3 gene; NOTCH1 coactivator complex binds the TBX6 gene; RUNX3 binds the NOTCH1 coactivator complex; NOTCH1,NOTCH3 coactivator complex binds PLXND1 gene promoter

(3) MAML in complex with NICD1 recruits CDK8
After NOTCH1 coactivator complex is assembled on a NOTCH-target promoter, MAML (mastermind-like) recruits CDK8 in complex with cyclin C (CDK:CCNC) (Fryer et al. 2004).
Reaction: CDK8:CCNC + NOTCH1 Coactivator Complex => NOTCH1 Coactivator Complex:CDK8:CCNC
Location: nucleoplasm
Where:
  CDK8:CCNC = complex of CDK8, CCNC
  NOTCH1 Coactivator Complex:CDK8:CCNC = complex of CDK8:CCNC, NOTCH1 Coactivator Complex
PMID: 15546612
Next: step 4

(4) NICD1 is phosphorylated by CDK8
CDK8 phosphorylates conserved serine residues in the TAD and PEST domains of NICD1. Phosphorylation targets NICD1 for ubiquitination and degradation, ultimately terminating transcriptional activity of NOTCH1 (Fryer et al. 2004).
Reaction: NOTCH1 Coactivator Complex:CDK8:CCNC + ATP => ADP + p-NOTCH1(1755-2556) + CDK8:CCNC + MAML + CREBBP + EP300 + RBPJ:SNW1 + PCAF
Location: nucleoplasm
Catalyst: NOTCH1 Coactivator Complex:CDK8:CCNC, cyclin-dependent protein serine/threonine kinase activity (active unit: CDK8) (EC 2.7.11.22)
Where:
  p-NOTCH1(1755-2556): with O-phospho-L-serine
  RBPJ:SNW1 = complex of SNW1, RBPJ
PMID: 15546612
Next: step 5

(5) Phosphorylated NICD1 binds FBXW7
The E3 ubiquitin ligase FBXW7, a homologue of C. elegans sel-10, binds phosphorylated NOTCH1 intracellular domain, p-NICD1 (Oberg et al. 2001, Fryer et al. 2004, Wu et al. 2001). FBXW7 is a substrate recognition component of an E3 ubiquitin-protein ligase complex that also contains SKP1, CUL1 and RBX1. FBXW7 has three transcriptional isoforms, known as FBXW7 alpha, FBXW7 beta and FBXWT gamma. While FBXW7 beta is cytosolic, FBXW7 alpha and gamma are nuclear, with FBXW7 gamma localizing to the nucleolus. FBXW7 alpha is the most abundant isoform and the one directly shown to interact with NICD1 (Welcker and Clurman 2008).
Reaction: p-NOTCH1(1755-2556) + FBXW7:SKP1:CUL1:RBX1 => p-NICD1:FBXW7:SKP1:CUL1:RBX1
Location: nucleoplasm
Where:
  FBXW7:SKP1:CUL1:RBX1 = complex of FBXW7alpha/gamma, Skp1, CUL1, RBX1
  FBXW7alpha/gamma = any of FBXW7, FBXW7-4
  p-NICD1:FBXW7:SKP1:CUL1:RBX1 = complex of p-NOTCH1(1755-2556), FBXW7:SKP1:CUL1:RBX1
PMID: 15546612, 18094723, 11585921, 11461910
Next: step 6

(6) Ubiquitination of NICD1 by FBWX7
Once bound to FBXW7, phosphorylated NICD1 is ubiquitinated, which leads to degradation of NICD1 and downregulation of NOTCH1 signaling. FBXW7-mediated ubiquitination and degradation of NOTCH1 depend on the C-terminally located PEST domain of NOTCH1 (Fryer et al. 2004, Oberg et al. 2001, Wu et al. 2001). The PEST domain in NOTCH1 and the substrate binding WD40 domain in FBXW7 are frequent targets of mutations in T-cell acute lymphoblastic leukemia - T-ALL (Welcker and Clurman 2008).
Reaction: p-NICD1:FBXW7:SKP1:CUL1:RBX1 + Ubiquitin => FBXW7:SKP1:CUL1:RBX1 + Ub-p-NICD1
Location: nucleoplasm
Catalyst: p-NICD1:FBXW7:SKP1:CUL1:RBX1, ubiquitin-protein transferase activity (EC 6.3.2.19)
Where:
  Ubiquitin = any of RPS27A(1-76), UBA52(1-76), UBB(1-76), UBB(77-152), UBB(153-228), UBC(1-76), UBC(77-152), UBC(153-228), UBC(229-304), UBC(305-380), UBC(381-456), UBC(457-532), UBC(533-608), UBC(609-684)
  Ub-p-NICD1 = complex of p-NOTCH1(1755-2556), Ubiquitin
PMID: 15546612, 18094723, 11585921, 11461910

(7) NOTCH1 Coactivator Complex binds HES1 promoter
NOTCH1 coactivator complex binds the promoter of HES1 gene and directly stimulates HES1 transcription (Jarriault et al. 1995).
Reaction: NOTCH1 Coactivator Complex + HES1 gene => NOTCH1 Coactivator Complex:HES1 Gene
Location: nucleoplasm
Where:
  NOTCH1 Coactivator Complex:HES1 Gene = complex of NOTCH1 Coactivator Complex, HES1 gene
PMID: 7566092
Next: step 8

(8) NOTCH1 stimulates HES1 transcription
NOTCH1 coactivator complex binds the promoter of HES1 gene and directly stimulates HES1 transcription. HES1 belongs to the bHLH family of transcription factors (Jarriault et al. 1995).
Reaction: HES1 gene => HES1
Location: nucleoplasm
Activators (+): NOTCH1 Coactivator Complex:HES1 Gene (active unit: NOTCH1 Coactivator Complex)
PMID: 7566092
Next: step 9

(9) HES1 binds TLE
Enhancer of split, a Drosophila orthologue of HES, is a basic-helix-loop-helix (bHLH) protein that represses transcription during Drosophila nervous system development. Groucho, the Drosophila homologue of TLE proteins, binds to the WRPW motif of Enhancer of split, resulting in the formation of a transcriptional co-repressor involved in the regulation of neurogenesis, segmentation and sex determination (Paroush et al. 1994). The interaction of HES1 and TLE proteins is conserved in mammals and the WRPW motif of HES1 plays the key role in the formation of HES1:TLE complex (Fisher et al. 1996, Grbavec and Stifani 1996).
Reaction: HES1 + TLE => HES1:TLE
Location: nucleoplasm
Where:
  TLE = any of TLE1, TLE2, TLE3-3, TLE4
  HES1:TLE = complex of HES1, TLE
PMID: 8001118, 8649374, 8687460

(10) NOTCH1 Coactivator Complex binds promoters of HEY genes
RBPJ binding sites in the promoters of HEY1, HEY2 and HEYL genes are conserved between humans and mice (Maier and Gessler 2000), and human NICD1 was directly shown to bind human HEY2 and HEYL promoters (Arnett et al. 2010).
Reaction: HEY Genes + NOTCH1 Coactivator Complex => NOTCH1 Coactivator Complex:HEY Genes
Location: nucleoplasm
Where:
  HEY Genes = any of HEY1 gene, HEY2 gene, HEYL Gene
  NOTCH1 Coactivator Complex:HEY Genes = complex of HEY Genes, NOTCH1 Coactivator Complex
PMID: 10964718, 20972443
Next: step 11

(11) NOTCH1 stimulates HEY transcription
RBPJ binding sites in the promoters of HEY1, HEY2 and HEYL genes are conserved between humans and mice (Maier and Gessler 2000), and expression of human NICD1 was directly shown to activate transcription from human HEY2 and HEYL promoters (Arnett et al. 2010). Based on the evolutionary conservation of RBPJ sites and the existing findings from human and mouse studies, NOTCH1 is expected to directly stimulate transcription of HEY1, HEY2 and HEYL (Fischer et al. 2004, Leimeister et al. 2000).
Reaction: HEY Genes => HEY
Location: nucleoplasm
Activators (+): NOTCH1 Coactivator Complex:HEY Genes
Where:
  HEY = any of HEY1, HEY2, HEYL
PMID: 10964718, 20972443, 15107403, 11044625
Leads on, in another pathway, to: RUNX2 binds HEY1,HEY2,HES1

(12) NOTCH1 Coactivator Complex binds HES5 promoter
NICD1, as a part of the NOTCH1 Coactivator Complex, binds to the HES5 promoter (Arnett et al. 2010).
Reaction: HES5 gene + NOTCH1 Coactivator Complex => NOTCH1 Coactivator Complex:HES5 Gene
Location: nucleoplasm
Where:
  NOTCH1 Coactivator Complex:HES5 Gene = complex of HES5 gene, NOTCH1 Coactivator Complex
PMID: 20972443
Next: step 13

(13) NOTCH1 stimulates HES5 transcription
Binding of the NOTCH1 Coactivator Complex to the HES5 promoter stimulates HES5 transcription (Arnett et al. 2010).
Reaction: HES5 gene => HES5
Location: nucleoplasm
Activators (+): NOTCH1 Coactivator Complex:HES5 Gene (active unit: NOTCH1 Coactivator Complex)
PMID: 20972443

(14) NOTCH1 Coactivator Complex binds MYC promoter
NICD1, as a part of the NOTCH1 Coactivator Complex, binds to the MYC promoter (Palomero et al. 2006).
Reaction: MYC gene + NOTCH1 Coactivator Complex => NOTCH1 Coactivator Complex:MYC Gene
Location: nucleoplasm
Where:
  NOTCH1 Coactivator Complex:MYC Gene = complex of MYC gene, NOTCH1 Coactivator Complex
PMID: 17114293
Next: step 15

(15) NOTCH1 stimulates MYC transcription
Binding of the NOTCH1 Coactivator Complex to the MYC promoter stimulates MYC transcription (Palomero et al. 2006).
Reaction: MYC gene => MYC
Location: nucleoplasm
Activators (+): NOTCH1 Coactivator Complex:MYC Gene (active unit: NOTCH1 Coactivator Complex)
PMID: 17114293
Leads on, in another pathway, to: MYC:MAX binds the CDC25A gene

(16) NBEA translocates to the nucleus
Neurobeachin (NBEA) is largely present in the cytoplasmic fraction of the cell, but a small portion of NBEA is nuclear. A nuclear localization signal (NLS) maps to the domain of unknown function (DUF1088) of NBEA and plays a role in translocation to the nucleus (Tuand et al. 2016).
Reaction: NBEA [cytosol] => NBEA [nucleoplasm]
PMID: 26999814
Next: step 17

(17) NBEA binds NICD1
In the nucleus, NBEA binds to the NOTCH1 intracellular domain (NICD1). This interaction involves the DPBW module of NBEA, which consists of DUF1088, PH-like, and BEACH domains, and WD40 repeats. NBEA negatively regulates transcription of NOTCH1-target genes through an unknown mechanism (Tuand et al. 2016). The interaction between NBEA and NOTCH1 may be relevant for the etiology of the autism spectrum disorders (ASD), as NBEA is an ASD candidate gene (Nuytens et al. 2013) while NOTCH signaling plays an important role in neuronal development (reviewed by Cau and Blader 2009, Ables et al. 2011, Giniger 2012, Zhang et al. 2018).
Reaction: NBEA + NOTCH1(1754-2555) => NICD1:NBEA
Location: nucleoplasm
Where:
  NICD1:NBEA = complex of NBEA, NOTCH1(1754-2555)
PMID: 19799767, 22608692, 21505516, 28620760, 26999814, 23153818

(18) NICD1 binds HIF1A
When the oxygen supply is low, hypoxia-inducible factor 1-alpha (HIF1A) accumulates in the nucleus where it binds and prolongs the half-life of NICD1, resulting in increased NICD1-mediated transcription and consequent inhibition of cellular differentiation.
Reaction: HIF1A + NOTCH1(1754-2555) => NICD1:HIF1A
Location: nucleoplasm
Where:
  NICD1:HIF1A = complex of HIF1A, NOTCH1(1754-2555)
PMID: 16256737
Follows, from another pathway: NICD1 traffics to nucleus

Members (48): CCNC, CDK8, CREBBP, CUL1, EP300, FBXW7, HDAC1, HDAC10, HDAC11, HDAC2, HDAC3, HDAC4, HDAC5, HDAC6, HDAC7, HDAC8, HDAC9, HES1, HES5, HEY1, HEY2, HEYL, HIF1A, KAT2A, KAT2B, MAML1, MAML2, MAML3, MAMLD1, MYC, NBEA, NCOR1, NCOR2, NOTCH1, RBPJ, RBX1, RPS27A, SKP1, SNW1, TBL1X, TBL1XR1, TLE1, TLE2, TLE3, TLE4, UBA52, UBB, UBC

Pathway: NOTCH1 Intracellular Domain Regulates Transcription
Reactome R-HSA-2122947

Parent pathway: Signaling by NOTCH1

NICD1 produced by activation of NOTCH1 in response to Delta and Jagged ligands (DLL/JAG) presented in trans, traffics to the nucleus where it acts as a transcription regulator. In the nucleus, NICD1 displaces the NCOR corepressor complex from RBPJ (CSL). When bound to the co-repressor complex that includes NCOR proteins (NCOR1 and NCOR2) and HDAC histone deacetylases, RBPJ (CSL) represses transcription of NOTCH target genes (Kao et al. 1998, Zhou et al. 2000, Perissi et al. 2004, Perissi et al. 2008). Once the co-repressor complex is displaced, NICD1 recruits MAML (mastermind-like) to RBPJ, while MAML recruits histone acetyltransferases EP300 (p300) and PCAF, resulting in formation of the NOTCH coactivator complex that activates transcription from NOTCH regulatory elements. The minimal functional NOTCH coactivator complex that activates transcription from NOTCH regulatory elements is a heterotrimer composed of NICD, MAML and RBPJ (Fryer et al. 2002, Wallberg et al. 2002, Nam et al. 2006).
NOTCH1 coactivator complex is known to activate transcription of HES1 (Jarriault et al. 1995), HES5 (Arnett et al. 2010), HEY genes (Fischer et al. 2004, Leimeister et al. 2000, Maier et al. 2000, Arnett et al. 2010) and MYC (Palomero et al. 2006) and likely regulates transcription of many other genes (Wang et al. 2011). NOTCH1 coactivator complex on any specific regulatory element may involve additional transcriptional regulatory proteins. HES1 binds TLE proteins, forming an evolutionarily conserved transcriptional corepressor involved in regulation of neurogenesis, segmentation and sex determination (Grbavec et al. 1996, Fisher et al. 1996, Paroush et al. 1994).
After NOTCH1 coactivator complex is assembled on a NOTCH-responsive promoter, MAML (mastermind-like) recruits CDK8 in complex with cyclin C, triggering phosphorylation of conserved serine residues in TAD and PEST domains of NICD1 by CDK8. Phosphorylated NICD1 is recognized by the E3 ubiquitin ligase FBXW7 which ubiquitinates NICD1, leading to degradation of NICD1 and downregulation of NOTCH1 signaling. FBXW7-mediated ubiquitination and degradation of NOTCH1 depend on C-terminally located PEST domain sequences in NOTCH1 (Fryer et al. 2004, Oberg et al. 2001, Wu et al. 2001). The PEST domain of NOTCH1 and the substrate binding WD40 domain of FBXW7 are frequent targets of mutations in T-cell acute lymphoblastic leukemia - T-ALL (Welcker and Clurman 2008).
NICD1, which normally has a short half-life, can be stabilized by binding to the hypoxia-inducable factor 1-alpha (HIF1A) which accumulates in the nucleus when oxygen levels are low. This results in HIF1A-induced inhibition of cellular differentiation that is NOTCH-dependent (Gustafsson et al. 2005).
PMID: 18374649, 10964718, 16256737, 20972443, 8687460, 10713164, 17114293, 11585921, 7566092, 9694793, 11461910, 12050117, 8001118, 14980219, 8649374, 15546612, 16530044, 18094723, 15107403, 21737748, 12391150, 11044625